# CFHR3
Organism: Homo sapiens
Identifier: Q02985
Protein name: Complement factor H-related protein 3

Regulation collected from pathway and interaction resources:
Signalling regulators without a cited paper, each inhibits CFHR3: CFHR4 [KEGG]
Binding partners, no direction known: CRP [HINT, IntAct; PMID 20042240, 28533443]

Intercellular roles and location: ecm, extracellular, secreted